Organism: Xanthomonas campestris pv. campestris (strain 8004)

Sub-pathway: L-homocysteine from S-adenosyl-L-homocysteine
Step 1 of 1: Adenosylhomocysteinase, gene ahcY (XC_3482), UniProt Q4UQZ8, EC 3.13.2.1
  S-adenosyl-L-homocysteine + H2O = L-homocysteine + adenosine [RHEA:21708]
  Cofactors: NAD(+)
  Location: Cytoplasm
  Evidence for the pathway: by sequence model

Pathway: L-homocysteine biosynthesis (amino-acid biosynthesis) in Xanthomonas campestris pv. campestris (strain 8004).
